Pathway: tricarboxylic acid cycle
Organism: Rhizopus oryzae (Mucormycosis agent) (Rhizopus arrhizus var. delemar)

Class: Carbohydrate metabolism

Sub-pathway: (S)-malate from fumarate
Step 1 of 1: Fumarate hydratase, mitochondrial, gene FUMR, UniProt P55250, EC 4.2.1.2
  (S)-malate = fumarate + H2O [RHEA:12460]
  Location: Mitochondrion matrix. Cytoplasm. Nucleus
  Function: Catalyzes the reversible stereospecific interconversion of fumarate to L-malate. In mitochondrion, catalyzes the hydration of fumarate to L-malate in the tricarboxylic acid (TCA) cycle to facilitate a transition step in the production of energy in the form of NADH. In cytoplasm and nucleus, involved in DNA repair in response to DNA damage: following DNA double-strand breaks (DSBs), translocates from the cytosol to the nucleus and promotes DNA repair by catalyzing the dehydration of L-malate to fumarate.
  Evidence for the pathway: by similarity
